Molecular Pathways: Beta-adrenergic signaling in cancer
PMC3294063

Text mining of the figure suggests these Homo sapiens genes: SRC, RAP1A, BAD, STAT3, GATA1, IL6, MMP9, PTGS2, SNAI2, IFNG, IL12B
